MNXR120772: reaction in the MetaNetX namespace

Reaction: S-adenosyl-L-homocysteine + H(+) + a phthiocerol = S-adenosyl-L-methionine + a phthiotriol
Mass and charge balanced.
Compounds:
- S-adenosyl-L-homocysteine (MNXM1102167; chebi:57856), C14H20N6O5S, charge 0, SMILES NC1=NC=NC2=C1N=CN2[C@@H]1O[C@H](CSCC[C@H]([NH3+])C(=O)[O-])[C@@H](O)[C@H]1O
- H(+) (MNXM1; mnx:PROTON), H, charge 1, SMILES [H+]
- a phthiocerol (MNXM740020; metacycM:Phthiocerols), C27H54O3*2, charge 0, SMILES [*]CCCCCCCCCCCCCCC[C@@H](O)C[C@H](O)CCCC[C@H](C)[C@@H](C[*])OC
- S-adenosyl-L-methionine (MNXM1363767; chebi:59789), C15H23N6O5S, charge 1, SMILES C[S+](CC[C@H]([NH3+])C(=O)[O-])C[C@H]1O[C@@H](N2C=NC3=C2N=CN=C3N)[C@H](O)[C@@H]1O
- a phthiotriol (MNXM164491; metacycM:Phthiotriols), C26H52O3*2, charge 0, SMILES [*]CCCCCCCCCCCCCCC[C@@H](O)C[C@H](O)CCCC[C@H](C)[C@H](O)C[*]
EC numbers: 2.1.1.M12

The same reaction in each source database:
- MetaCyc RXN-17243: S-adenosyl-L-methionine + a phthiotriol => S-adenosyl-L-homocysteine + a phthiocerol + H+
